A compound

Properties
Formula: C6H12O6
Exact mass: 180.0634
Mol weight: 180.16

Reactions
this compound <=> alpha-D-Fructofuranose (R00307, EC 5.3.1.5)
Sucrose + H2O <=> beta-D-Fructose + this compound (R00802, EC 3.2.1.20, 3.2.1.26)
this compound <=> D-Fructose (R00878, EC 5.3.1.5)
D-Glucose 1-phosphate + H2O <=> this compound + Orthophosphate (R00947, EC 3.1.3.10)
this compound <=> beta-D-Glucose (R01602, EC 5.1.3.3)
Lactose + H2O <=> this compound + D-Galactose (R01678, EC 3.2.1.108, 3.2.1.23)
Isomaltose + H2O <=> this compound + D-Glucose (R01718, EC 3.2.1.10)
ATP + this compound <=> ADP + alpha-D-Glucose 6-phosphate (R01786, EC 2.7.1.1, 2.7.1.2)
D-Sorbitol + NADP+ <=> this compound + NADPH + H+ (R01787, EC 1.1.1.21)
alpha-D-Glucose 6-phosphate + H2O <=> this compound + Orthophosphate (R01788, EC 3.1.3.9)
Starch + H2O <=> Amylose + this compound (R02109, EC 3.2.1.33)
Polyphosphate + this compound <=> Polyphosphate + alpha-D-Glucose 6-phosphate (R02189, EC 2.7.1.63)
1,3-beta-D-Glucan + H2O <=> 1,3-beta-D-Glucan + this compound (R03115, EC 3.2.1.58)
1,3-beta-D-Glucan(n+1) + H2O <=> 1,3-beta-D-Glucan(n) + this compound (R06078, EC 3.2.1.58)
Isomaltose + H2O <=> this compound + D-Glucose (R06080, EC 3.2.1.10)
Maltose + H2O <=> 2 this compound (R06084, EC 3.2.1.20)
Sucrose + H2O <=> beta-D-Fructose + this compound (R06088, EC 3.2.1.20, 3.2.1.26)
Lactose + H2O <=> this compound + D-Galactose (R06098, EC 3.2.1.108, 3.2.1.23)
Starch + H2O <=> 1,4-alpha-D-Glucan + this compound (R06158, EC 3.2.1.33)
Starch(n+1) + H2O <=> this compound + Starch(n) (R06199, EC 3.2.1.10, 3.2.1.3)
alpha,alpha-Trehalose + Orthophosphate <=> this compound + D-Glucose 1-phosphate (R07265, EC 2.4.1.231)
this compound + ADP <=> alpha-D-Glucose 6-phosphate + AMP (R09085, EC 2.7.1.147)
D-Sorbitol + Oxygen <=> this compound + Hydrogen peroxide (R11620, EC 1.1.3.41)
Palatinose + H2O <=> this compound + D-Fructose (R13126, EC 3.2.1.219)
6 CO2 + 6 H2O <=> this compound + 6 Oxygen (R13204)

Pathways
Glycolysis / Gluconeogenesis (map00010)
Fructose and mannose metabolism (map00051)
Galactose metabolism (map00052)
Amino sugar and nucleotide sugar metabolism (map00520)
Biosynthesis of plant secondary metabolites (map01060)
Biosynthesis of phenylpropanoids (map01061)
Biosynthesis of terpenoids and steroids (map01062)
Biosynthesis of alkaloids derived from shikimate pathway (map01063)
Biosynthesis of alkaloids derived from ornithine, lysine and nicotinic acid (map01064)
Biosynthesis of alkaloids derived from histidine and purine (map01065)
Biosynthesis of alkaloids derived from terpenoid and polyketide (map01066)
Biosynthesis of plant hormones (map01070)
Metabolic pathways (map01100)
Biosynthesis of secondary metabolites (map01110)
Microbial metabolism in diverse environments (map01120)
Carbon metabolism (map01200)
Biosynthesis of nucleotide sugars (map01250)
Proximal tubule bicarbonate reclamation (map04964)

Modules
Glycolysis (Embden-Meyerhof pathway), glucose => pyruvate (M00001)
UDP-Glc biosynthesis, Glc => UDP-Glc (M00549)

The compound described above: alpha-D-Glucose
KEGG compound C00267

Comment
D-Glucose

Cross-references
CAS: 492-62-6
PubChem: 3565
KNApSAcK: C00001122
PDB-CCD: GLC[PDBj]
NIKKAJI: J44.217H
